Organism: Mus musculus
Source: TRRUST v2
Content: regulatory links found by sentence-based text mining and checked by hand

Activated targets (18):
- Foxp3 (forkhead box P3): PMID 21371435
- Wt1 (WT1 transcription factor): PMID 9572484
- Ccl5 (C-C motif chemokine ligand 5): PMID 16707500
- Ezh2 (enhancer of zeste 2 polycomb repressive complex 2 subunit): PMID 25266721
- Igk (immunoglobulin kappa chain complex): PMID 19710460
- Rc3h1 (RING CCCH (C3H) domains 1): PMID 25062971
- Nos2 (nitric oxide synthase 2, inducible): PMID 10437651, 8700141, 23646894, 23831355, 24360823
- Tnfaip3 (tumor necrosis factor, alpha-induced protein 3): PMID 11880364
- Trgc1 (T cell receptor gamma, constant 1): PMID 8756615
- Sod2 (superoxide dismutase 2, mitochondrial): PMID 11880364
- Il4 (interleukin 4): PMID 21890374
- Il23a (interleukin 23, alpha subunit p19): PMID 18523276, 17182554, 17982049, 19624579
- Il12a (interleukin 12a): PMID 11602633, 16166378, 15871905
- Il12b (interleukin 12b): PMID 16166378, 17291992, 18523276, 7565674, 11058167, 15251981
- Il2 (interleukin 2): PMID 8920856, 17641034, 7744006
- Birc3 (baculoviral IAP repeat-containing 3): PMID 11880364
- Il1b (interleukin 1 beta): PMID 10437651
- Bcl2a1d (B cell leukemia/lymphoma 2 related protein A1d): PMID 11880364

Repressed targets (1):
- Ifng (interferon gamma): PMID 17012234

Targets reported both ways (2):
- Tnf (tumor necrosis factor): PMID 10437651, 17012234
- Myc (Myc proto-oncogene, bHLH transcription factor): PMID 15345217, 10931834, 12471115

Targets, direction not stated (7):
- Ccl2 (C-C motif chemokine ligand 2): PMID 12218154
- Ngb (neuroglobin): PMID 22239089
- E2f3 (E2F transcription factor 3): PMID 14627988
- Cebpd (CCAAT/enhancer binding protein delta): PMID 17273900
- Pthlh (parathyroid hormone-like peptide): PMID 17554373
- Rorc (RAR-related orphan receptor gamma): PMID 22006976
- Il21 (interleukin 21): PMID 20639489

Transcription factor: Rel (Rel proto-oncogene, NFKB subunit)
